Automatic matches of the figure's words to Homo sapiens gene names (unchecked): STRA6, RDH10, DHRS3

Caption: Schematic of the retinoic acid signalling pathway during development. Maternal diet-derived retinol/ in blood/yolk sac/yolk of embryo bound to retinol binding protein 4 (RBP4) enter cellular cytoplasm via binding to membrane bound RBP/RA complex receptor STRA6 (Stimulated by Retinoic Acid 6). Retinol is then bound to cellular retinol binding protein (CRBP) and reversibly oxidised to the intermediate form retinaldehyde (also known as retinal) by alcohol dehydrogenase and retinol dehydrogenase (particularly RDH10) enzymes. The reverse reaction, retinaldehyde to retinol is catalysed by the dehydrogenase/reductase 3 (DHRS3) enzyme. Retinaldehyde can also be generated from β-carotene by β-carotene 15,15′-monooxygenase (BCO). Retinaldehyde is then irreversibly converted to retinoic acid (RA) by retinaldehyde dehydrogenase (RALDH) enzymes, particularly RALDH2. RA can then undergo three different processes: (1.) RA bound to cellular retinoic acid binding proteins which shuttle RA to the nucleus. Hetero-dimerised RAR-RXR complexes (retinoic acid receptor-retinoid-X-receptor) are bound to conserved retinoic acid responsive elements (RARE) within the promotors of target genes. Most frequently, in the absence of RA co-repressor complexes (e.g. NCoR/SMRT) are bound to the RAR-RXRs, preventing transcription. Upon RA binding, the receptors undergo a conformational change, releasing co-repressor complexes and recruiting co-activator proteins (e.g. SWI/SNF, pCIP/p300, PolII) as replacements, thus triggering transcription activation of target genes. (2.) RA produced in one cells can also signal in a paracrine fashion to neighbouring cells, mediating non-cell autonomous effects. (3.) If Cytochrome P450 subfamily 26 (CYP26) enzymes are present in the cell, RA is hydroxylised in the cytoplasm to more polar metabolites with less biological activity, which are further processed by UDP-gluconyl transferases and eventually eliminated from the cell. Adapted from Niederreither and Dolle 2008 [].
Paper: Regulating Retinoic Acid Availability during Development and Regeneration: The Role of the CYP26 Enzymes. Catherine Roberts. J Dev Biol. 2020 Mar;8(1):6. PMC7151129, F1
Pathway figure: The retinoic acid signalling pathway during development
